L-glutamate degradation X

Source: MetaCyc pathway diagram

Processes:
1. NAD(P)+ + glu + H2O <=> ammonium + H+ + NAD(P)H + 2-oxoglutarate
   catalysed by: GDH (inhibited by GTP); glutamate dehydrogenase; GDH; Gdh; glutamate dehydrogenase (inhibited by ammonia, oxaloacetate, citrate)

Identifier: PWY-5766
